MNXR175798: spheroidene monooxygenase

Reaction: spheroidene (MNXM2433) + Reduced-ferredoxins (MNXM681091) + O2 (MNXM735438) = Oxidized-ferredoxins (MNXM588581) + spheroiden-2-one (MNXM6437) + H2O (WATER)
Not balanced or not checked.
Compounds:
- spheroidene (MNXM2433; chebi:35330), C41H60O, charge 0, SMILES COC(C)(C)C/C=C/C(C)=C/C=C/C(C)=C/C=C/C(C)=C/C=C/C=C(C)/C=C/C=C(\C)CC/C=C(\C)CCC=C(C)C
- Reduced-ferredoxins (MNXM681091; seedM:cpd28082), Fe2S2*8, charge 5, SMILES [*][*][Fe+2]1([*][*])S[Fe+3]([*][*])([*][*])S1
- O2 (MNXM735438; chebi:15379), O2, charge 0, SMILES O=O
- Oxidized-ferredoxins (MNXM588581; seedM:cpd27757), Fe2S2*8, charge 6, SMILES [*][*][Fe+3]1([*][*])S[Fe+3]([*][*])([*][*])S1
- spheroiden-2-one (MNXM6437; chebi:62480), C41H58O2, charge 0, SMILES COC(C)(C)C(=O)/C=C/C(C)=C/C=C/C(C)=C/C=C/C(C)=C/C=C/C=C(C)/C=C/C=C(\C)CC/C=C(\C)CCC=C(C)C
- H2O (WATER; mnx:WATER), H2O, charge 0, SMILES [H]O[H]
EC numbers: 1.14.15.-

The same reaction in each source database:
- ModelSEED rxn21022 (spheroidene monooxygenase; RXN-10670.c): O2 + Spheroidene + Reduced-ferredoxins = H2O + Spheroidenone + Oxidized-ferredoxins
